LINC01931 (Homo sapiens): relations recorded in Comparative Toxicogenomics Database

LINC01931 is affected by S-(1,2-dichlorovinyl)-L-cysteine [PMID 35811015]; sodium arsenite [PMID 29301061, 34032870].